OptFlux repository model iLB1027: Cofactor biosynthesis: Nicotinate and Nicotinamide metabolism
Organism: an organism that the file does not name
4 reactions and 4 genes.
The model file names no subsystems; reactions are grouped by the subsystem or pathway that their identifiers have in BiGG, VMH, KEGG or MetaCyc, so a group may be only a fragment of its pathway.

reaction | equation | compartment | EC | gene rule | PMID
ASPOR_m: L-aspartate:oxygen oxidoreductase | L-Aspartate + NAD+ => Iminoaspartate + NADH + H+ | mitochondrion | - | G_303177 | -
QULNS_m: Quinolinate synthase | Dihydroxyacetone phosphate + Iminoaspartate => Phosphate + Quinolinate + 2 H2O + H+ | mitochondrion | 2.5.1.72 | G_310711 | -
NADK_h: NAD kinase | ATP + NAD+ => H+ + ADP + NADP+ | chloroplast | 2.7.1.23 | G_303970 | -
THD1_h: NAD(P) transhydrogenase (B-specific) | NAD+ + NADPH <=> NADH + NADP+ | chloroplast | - | G_305950 | -

Genes: G_310711, G_303177, G_303970, G_305950